Caption: (a) The microviridin J biosynthetic pathway in Microcystis aeruginosa MRC contains three gene products: MdnC and MdnB catalyze the macrocyclization of MdnA to generate the intermediates MdnAΔ2 and MdnAΔ3, respectively. The cleavage of leader peptide followed by an acetylation produces the mature microviridin J. The residues coupled by MdnC are colored red and likewise MdnB, blue. (b) In vitro cyclization of MdnA with purified MdnC and MdnB enzymes. HPLC analysis shows separation of the precursor peptide and two macrocyclization intermediates (wavelength=220 nm).
Paper: Structural basis for precursor protein-directed ribosomal peptide macrocyclization. Kunhua Li, et al. Nat Chem Biol. 2016 Nov;12(11):973-979. PMC5117808, F1
Pathway figure: Structural basis for precursor protein-directed ribosomal peptide macrocyclization
